Organism: Chloroflexus aurantiacus (strain ATCC 29366 / DSM 635 / J-10-fl)

Member: Cyclic pyranopterin monophosphate synthase, gene moaC (Caur_0765), UniProt A9WG82, EC 4.6.1.17
  (8S)-3',8-cyclo-7,8-dihydroguanosine 5'-triphosphate = cyclic pyranopterin phosphate + diphosphate [RHEA:49580]
  Evidence for the pathway: by sequence model

Pathway: molybdopterin biosynthesis (cofactor biosynthesis) in Chloroflexus aurantiacus (strain ATCC 29366 / DSM 635 / J-10-fl).
